Regulation of the immune response by the aryl hydrocarbon receptor
Regulation of the immune response by the aryl hydrocarbon receptor. Cristina Gutiérrez-Vázquez, et al. Immunity. ;48(1):19-33. PMC5777317, FIGURE 1

Inactive AhR is localized in the cytosol complexed to HSP90, AIP, p23 and c-SRC. Upon interaction with an agonist, conformational changes result in the translocation of the complex to the nucleus and the interaction of AhR with ARNT after the dissociation of the cytoplasmic complex. The AhR-ARNT heterodimer controls the transcription of DRE containing genes. AhR signaling also includes non-genomic pathways, for example AhR functions as an E3 ubiquitin ligase, while the release of the c-SRC kinase results in the phosphorylation of multiple targets. AhR activation is limited by regulatory mechanisms, some of which are actually triggered by AhR activation. AhR drives the expression of CYP enzymes, which degrade AhR ligands. AhR also induces the expression of its repressor AhRR, which inhibits the formation of AhR/ARNT complex required for AhR signaling.

Possible Homo sapiens genes, matched automatically to the figure's text: AHR, AIP, ARNT, AHRR
